MNXR133657: (S)-2-hydroxy-acid oxidase

Reaction: 2-hydroxyhexanoate + O2 = 2-oxohexanoate + H2O2
Mass and charge balanced.
EC numbers: 1.1.3.15 ((S)-2-hydroxy-acid oxidase)

The same reaction in each source database:
- Rhea 69372: 2-hydroxyhexanoate + O2 = 2-oxohexanoate + H2O2
- SABIO-RK 8053: O2 + 2-Hydroxycaproate = H2O2 + 2-Oxohexanoate
